Pathway: heme A biosynthesis
Organism: Novosphingobium aromaticivorans (strain ATCC 700278 / DSM 12444 / CCUG 56034 / CIP 105152 / NBRC 16084 / F199)

Class: Porphyrin-containing compound metabolism

Sub-pathway: heme A from heme O
Step 1 of 1: Heme A synthase, gene ctaA (Saro_3288), UniProt Q2G350, EC 1.17.99.9
  Fe(II)-heme o + 2 A + H2O => Fe(II)-heme a + 2 AH2 [RHEA:63388]
  Cofactors: heme b
  Location: Cell membrane; Multi-pass membrane protein
  Function: Catalyzes the conversion of heme O to heme A by two successive hydroxylations of the methyl group at C8. The first hydroxylation forms heme I, the second hydroxylation results in an unstable dihydroxymethyl group, which spontaneously dehydrates, resulting in the formyl group of heme A.
  Evidence for the pathway: by sequence model
